Geranylgeranyl diphosphate biosynthesis in Arabidopsis thaliana (Mouse-ear cress)

Class: Isoprenoid biosynthesis

Sub-pathway: geranylgeranyl diphosphate from farnesyl diphosphate and isopentenyl diphosphate
Step 1 of 1: Geranylgeranyl pyrophosphate synthase 7, chloroplastic, gene At2g18620, UniProt Q9ZU77, EC 2.5.1.-, 2.5.1.1, 2.5.1.29, 2.5.1.10
  isopentenyl diphosphate + dimethylallyl diphosphate = (2E)-geranyl diphosphate + diphosphate [RHEA:22408]
  isopentenyl diphosphate + (2E)-geranyl diphosphate = (2E,6E)-farnesyl diphosphate + diphosphate [RHEA:19361]
  isopentenyl diphosphate + (2E,6E)-farnesyl diphosphate = (2E,6E,10E)-geranylgeranyl diphosphate + diphosphate [RHEA:17653]
  Cofactors: Mg(2+)
  Location: Plastid, chloroplast
  Function: Catalyzes the trans-addition of the three molecules of IPP onto DMAPP to form geranylgeranyl pyrophosphate.
Step 1 of 1: Putative geranylgeranyl pyrophosphate synthase 8, chloroplastic, gene At3g14510, UniProt Q9LRR0, EC 2.5.1.-, 2.5.1.1, 2.5.1.29, 2.5.1.10
  isopentenyl diphosphate + dimethylallyl diphosphate = (2E)-geranyl diphosphate + diphosphate [RHEA:22408]
  isopentenyl diphosphate + (2E)-geranyl diphosphate = (2E,6E)-farnesyl diphosphate + diphosphate [RHEA:19361]
  isopentenyl diphosphate + (2E,6E)-farnesyl diphosphate = (2E,6E,10E)-geranylgeranyl diphosphate + diphosphate [RHEA:17653]
  Cofactors: Mg(2+)
  Location: Plastid, chloroplast
  Function: Catalyzes the trans-addition of the three molecules of IPP onto DMAPP to form geranylgeranyl pyrophosphate.
Step 1 of 1: Geranylgeranyl pyrophosphate synthase 10, mitochondrial, gene At3g20160, UniProt Q9LJY2, EC 2.5.1.-, 2.5.1.1, 2.5.1.29, 2.5.1.10
  isopentenyl diphosphate + dimethylallyl diphosphate = (2E)-geranyl diphosphate + diphosphate [RHEA:22408]
  isopentenyl diphosphate + (2E)-geranyl diphosphate = (2E,6E)-farnesyl diphosphate + diphosphate [RHEA:19361]
  isopentenyl diphosphate + (2E,6E)-farnesyl diphosphate = (2E,6E,10E)-geranylgeranyl diphosphate + diphosphate [RHEA:17653]
  Cofactors: Mg(2+)
  Location: Mitochondrion
  Function: Catalyzes the trans-addition of the three molecules of IPP onto DMAPP to form geranylgeranyl pyrophosphate.
Step 1 of 1: Geranylgeranyl pyrophosphate synthase 11, chloroplastic, gene At3g29430, UniProt Q9LIA0, EC 2.5.1.-, 2.5.1.1, 2.5.1.29, 2.5.1.10
  isopentenyl diphosphate + dimethylallyl diphosphate = (2E)-geranyl diphosphate + diphosphate [RHEA:22408]
  isopentenyl diphosphate + (2E)-geranyl diphosphate = (2E,6E)-farnesyl diphosphate + diphosphate [RHEA:19361]
  isopentenyl diphosphate + (2E,6E)-farnesyl diphosphate = (2E,6E,10E)-geranylgeranyl diphosphate + diphosphate [RHEA:17653]
  Cofactors: Mg(2+)
  Location: Plastid, chloroplast
Step 1 of 1: Geranylgeranyl pyrophosphate synthase 12, chloroplastic, gene At3g32040, UniProt Q9LHR4, EC 2.5.1.-, 2.5.1.1, 2.5.1.29, 2.5.1.10
  isopentenyl diphosphate + dimethylallyl diphosphate = (2E)-geranyl diphosphate + diphosphate [RHEA:22408]
  isopentenyl diphosphate + (2E)-geranyl diphosphate = (2E,6E)-farnesyl diphosphate + diphosphate [RHEA:19361]
  isopentenyl diphosphate + (2E,6E)-farnesyl diphosphate = (2E,6E,10E)-geranylgeranyl diphosphate + diphosphate [RHEA:17653]
  Cofactors: Mg(2+)
  Location: Plastid, chloroplast
  Function: Catalyzes the trans-addition of the three molecules of IPP onto DMAPP to form geranylgeranyl pyrophosphate.
Step 1 of 1: Geranylgeranyl pyrophosphate synthase 3, chloroplastic, gene GGPP3 (At3g14550), UniProt Q9LUD9, EC 2.5.1.-, 2.5.1.1, 2.5.1.29, 2.5.1.10
  isopentenyl diphosphate + dimethylallyl diphosphate = (2E)-geranyl diphosphate + diphosphate [RHEA:22408]
  isopentenyl diphosphate + (2E)-geranyl diphosphate = (2E,6E)-farnesyl diphosphate + diphosphate [RHEA:19361]
  isopentenyl diphosphate + (2E,6E)-farnesyl diphosphate = (2E,6E,10E)-geranylgeranyl diphosphate + diphosphate [RHEA:17653]
  Cofactors: Mg(2+)
  Location: Plastid, chloroplast
  Function: Catalyzes the trans-addition of the three molecules of IPP onto DMAPP to form geranylgeranyl pyrophosphate.
Step 1 of 1: Geranylgeranyl pyrophosphate synthase 4, gene GGPP4 (At2g18640), UniProt Q9SLG2, EC 2.5.1.-, 2.5.1.10, 2.5.1.1, 2.5.1.29
  isopentenyl diphosphate + dimethylallyl diphosphate => (2E)-geranyl diphosphate + diphosphate [RHEA:22408] PMID:10759500, PMID:23729351
  isopentenyl diphosphate + (2E)-geranyl diphosphate => (2E,6E)-farnesyl diphosphate + diphosphate [RHEA:19361] PMID:10759500, PMID:23729351
  isopentenyl diphosphate + (2E,6E)-farnesyl diphosphate => (2E,6E,10E)-geranylgeranyl diphosphate + diphosphate [RHEA:17653] PMID:10759500, PMID:23729351
  Cofactors: Mg(2+)
  Location: Endoplasmic reticulum
  Function: Catalyzes the trans-addition of the three molecules of isopentenyl diphosphate (IPP) onto dimethylallyl diphosphate (DMAPP) to form geranylgeranyl diphosphate.
  Evidence for the pathway: curator inference
Step 1 of 1: Geranylgeranyl pyrophosphate synthase 6, mitochondrial, gene GGPP6 (At1g49530), UniProt O22043, EC 2.5.1.-, 2.5.1.1, 2.5.1.29, 2.5.1.10
  isopentenyl diphosphate + dimethylallyl diphosphate = (2E)-geranyl diphosphate + diphosphate [RHEA:22408]
  isopentenyl diphosphate + (2E)-geranyl diphosphate = (2E,6E)-farnesyl diphosphate + diphosphate [RHEA:19361]
  isopentenyl diphosphate + (2E,6E)-farnesyl diphosphate => (2E,6E,10E)-geranylgeranyl diphosphate + diphosphate [RHEA:17653] PMID:9349257
  Cofactors: Mg(2+)
  Location: Mitochondrion
  Function: Catalyzes the trans-addition of the three molecules of IPP onto DMAPP to form geranylgeranyl pyrophosphate.
Step 1 of 1: Heterodimeric geranylgeranyl pyrophosphate synthase large subunit 1, chloroplastic, gene GGPPS1 (At4g36810), UniProt P34802, EC 2.5.1.-, 2.5.1.1, 2.5.1.29, 2.5.1.10
  isopentenyl diphosphate + dimethylallyl diphosphate = (2E)-geranyl diphosphate + diphosphate [RHEA:22408]
  isopentenyl diphosphate + (2E)-geranyl diphosphate = (2E,6E)-farnesyl diphosphate + diphosphate [RHEA:19361]
  isopentenyl diphosphate + (2E,6E)-farnesyl diphosphate => (2E,6E,10E)-geranylgeranyl diphosphate + diphosphate [RHEA:17653] PMID:10759500
  Cofactors: Mg(2+)
  Location: [Isoform 1]: Plastid, chloroplast. [Isoform 2]: Cytoplasm
  Function: Heterodimeric geranyl(geranyl)-diphosphate (GPP) synthase large subunit. In vitro, the large subunit catalyzes mainly the trans-addition of the three molecules of IPP onto DMAPP to form geranylgeranyl pyrophosphate while the small subunit alone is inactive. Upon association of the two subunits, the product profile changes and the production of gerany-diphosphate is strongly increased.
Step 1 of 1: Heterodimeric geranylgeranyl pyrophosphate synthase large subunit 2, gene GGPPS2 (At2g23800), UniProt O04046, EC 2.5.1.-, 2.5.1.1, 2.5.1.29, 2.5.1.10
  isopentenyl diphosphate + dimethylallyl diphosphate = (2E)-geranyl diphosphate + diphosphate [RHEA:22408]
  isopentenyl diphosphate + (2E)-geranyl diphosphate = (2E,6E)-farnesyl diphosphate + diphosphate [RHEA:19361]
  isopentenyl diphosphate + (2E,6E)-farnesyl diphosphate => (2E,6E,10E)-geranylgeranyl diphosphate + diphosphate [RHEA:17653] PMID:9150607
  Cofactors: Mg(2+)
  Location: Endoplasmic reticulum
  Function: Heterodimeric geranyl(geranyl)-diphosphate (GPP) synthase large subunit. In vitro, the large subunit catalyzes mainly the trans-addition of the three molecules of IPP onto DMAPP to form geranylgeranyl pyrophosphate while the small subunit alone is inactive. Upon association of the two subunits, the product profile is not changed.
Step 1 of 1: Geranylgeranyl pyrophosphate synthase 9, chloroplastic, gene GGPPS9 (At3g14530), UniProt Q9LUE1, EC 2.5.1.-, 2.5.1.1, 2.5.1.29, 2.5.1.10
  isopentenyl diphosphate + dimethylallyl diphosphate = (2E)-geranyl diphosphate + diphosphate [RHEA:22408]
  isopentenyl diphosphate + (2E)-geranyl diphosphate = (2E,6E)-farnesyl diphosphate + diphosphate [RHEA:19361]
  isopentenyl diphosphate + (2E,6E)-farnesyl diphosphate = (2E,6E,10E)-geranylgeranyl diphosphate + diphosphate [RHEA:17653]
  Cofactors: Mg(2+)
  Location: Plastid, chloroplast
